DUX4: pathway-derived functional interactions
Reactome functional interaction network. Organism: Homo sapiens.

- DUX4 is functionally linked, without direction, to [same complex, same reaction, shared input] TPRX1, TPRX2, TPRXL.
- DUX4 is functionally linked, without direction, to [same complex, shared input] CREBBP, EP300.